MNXR177008: RXN-7807.c

Reaction: deoxyhumulone + O2 = Humulone + H2O
Not balanced or not checked.
Compounds:
- deoxyhumulone (MNXM11406; chebi:134345), C21H30O4, charge 0, SMILES CC(C)=CCC1=C(O)C(CC=C(C)C)=C(O)C(C(=O)CC(C)C)=C1O
- O2 (MNXM735438; chebi:15379), O2, charge 0, SMILES O=O
- Humulone (MNXM1368707; seedM:cpd07581), C21H28O5, charge -2, SMILES CC(C)=CCC1=C([O-])[C@](O)(CC=C(C)C)C([O-])=C(C(=O)CC(C)C)C1=O
- H2O (WATER; mnx:WATER), H2O, charge 0, SMILES [H]O[H]

The same reaction in each source database:
- ModelSEED rxn24455 (RXN-7807.c): O2 + deoxyhumulone = H2O + Humulone
